IL1-mediated signaling events
Signed pathway graph from NCI-PID. Organism: Homo sapiens.

IL1 alpha/IL1R2 is a complex of IL1R2, IL1A
IL1 alpha/IL1R1/IL1RAP is a complex of IL1RAP, IL1R1, IL1A
IL1RN/IL1R2 is a complex of IL1R2, IL1RN
IL1RN/IL1R1 is a complex of IL1R1, IL1RN
IL1 alpha/IL1R1/IL1RAP/MYD88 is a complex of MYD88, IL1 alpha/IL1R1/IL1RAP
IL1 alpha/IL1R1/IL1RAP/MYD88/IRAK4 is a complex of IRAK4, IL1 alpha/IL1R1/IL1RAP/MYD88
IL1 alpha/IL1R1/IL1RAP/MYD88/IRAK4/IRAK/TOLLIP is a complex of IRAK/TOLLIP, IL1 alpha/IL1R1/IL1RAP/MYD88/IRAK4
IL1 alpha/IL1R1/IL1RAP/MYD88/IRAK4/TOLLIP is a complex of TRAF6, IL1 alpha/IL1R1/IL1RAP/MYD88/IRAK4/IRAK/TOLLIP
IL1B is released or formed from Caspase 1 (cleaved), IL1R2, IL1B
IL1 beta/IL1R2 is a complex of IL1R2, IL1B
IL1 beta fragment/IL1R1/IL1RAP is a complex of IL1RAP, IL1R1, IL1B
IL1 beta fragment/IL1R1/IL1RAP/MYD88 is a complex of MYD88, IL1 beta fragment/IL1R1/IL1RAP
IL1 beta fragment/IL1R1/IL1RAP/MYD88/IRAK4 is a complex of IL1 beta fragment/IL1R1/IL1RAP/MYD88s, IRAK4, IL1 beta fragment/IL1R1/IL1RAP/MYD88
IL1 beta fragment/IL1R1/IL1RAP/MYD88/IRAK4/IRAK/TOLLIP is a complex of IRAK3, IRAK/TOLLIP, IL1 beta fragment/IL1R1/IL1RAP/MYD88/IRAK4
IL1 beta fragment/IL1R1/IL1RAP/MYD88/IRAK4/TOLLIP is a complex of TRAF6, IL1 beta fragment/IL1R1/IL1RAP/MYD88/IRAK4/IRAK/TOLLIP
IL1 beta fragment/IL1R1/IL1RAP/PI3K is a complex of PI3K, IL1 beta fragment/IL1R1/IL1RAP
NF kappa B1 p50/RelA is a complex of IL1 beta fragment/IL1R1/IL1RAP/PI3K, RELA, NFKB1
IRAK/TRAF6 is a complex of IL1 beta fragment/IL1R1/IL1RAP/TICAM2/IRAK4, IL1 beta fragment/IL1R1/IL1RAP/MYD88/IRAK4/IRAK/TOLLIP, IL1 alpha/IL1R1/IL1RAP/MYD88/IRAK4/IRAK/TOLLIP, TRAF6, IRAK1
IRAK/TRAF6/MEKK3 is a complex of MAP3K3, IRAK/TRAF6
IRAK/TRAF6/MEKK3 activates or gives rise to (+) IKK complex/ELKS
IRAK/TRAF6/TAK1/TAB1/TAB2 is a complex of TAK1/TAB1/TAB2, IRAK/TRAF6
TRAF6/TAK1/TAB1/TAB2 is a complex of Pellinos, UBC13/UEV1A, IRAK/TRAF6/TAK1/TAB1/TAB2
TRAF6/TAK1/TAB1/TAB2 activates or gives rise to (+) IKK complex/ELKS; MAP2K6; TRAF6/TAK1/TAB1/TAB2
MAP2K6 activates or gives rise to (+) MAPK8
MAPK8 activates or gives rise to (+) JUN
IRAK1 is released or formed from IRAK/TRAF6/TAK1/TAB1/TAB2
IRAK1 promotes (+) proteasomal ubiquitin-dependent protein catabolic process (process)
IRAK/TRAF6/p62/Atypical PKCs is a complex of Atypical PKCs, SQSTM1, IRAK/TRAF6
IRAK/TRAF6/p62/Atypical PKCs activates or gives rise to (+) IKK complex/ELKS
IKK complex/ELKS activates or gives rise to (+) IKK complex/ELKS

Genes (22): IL1A, IL1B, IL1R1, IL1R2, IL1RAP, IL1RN, IRAK1, IRAK3, IRAK4, JUN, MAP2K6, MAP3K3, MAPK8, MYD88, NFKB1, RELA, SQSTM1, TAB1, TAB2, TICAM2, TOLLIP, TRAF6